Organism: Mycobacterium tuberculosis H37Rv
Source: Abasy Atlas

Targets (2):
- Rv3760, membrane protein: weak evidence
- proX, glycine betaine/carnitine/choline/L-proline ABC transporter substrate-binding lipoprotein ProX: weak evidence

Regulon: Rv0043c regulon
Regulator gene: HTH-type transcriptional regulator
